SEED subsystem: Cobalt-zinc-cadmium resistance

Resistance of many bacteria to transition metal cations is predominantly based on metal resistance determinants that contain genes for RND (resistance, nodulation, and cell division protein family) proteins. These are part of transenvelope protein complexes, which seem to detoxify the periplasm by export of toxic metal cations from the periplasm to the outside.RND proteins belonging to a protein family of heavy metal exporters. Together with many efflux systems that detoxify the cytoplasm, regulators and possible metal-binding proteins, RND proteins mediate an efficient defense against transition metal cations.The czc cobalt-zinc-cadmium resistance determinant is often located on a plasmid. The czc, chr, ncc and mer genes that are responsible for resistance to Zn, Cr, Ni and Hg, respectively. Systems for heavy metal efflux are homologous and arose by duplication of a czcICAB core determinant. the exact function of efflux complex can be sometimes predicted from the context of genes localized in proximity to a operon for a metal efflux complex.